Organism: Escherichia coli K-12 MG1655
General function: transcription, DNA-templated

Gene Ontology:
Function: cellular response to DNA damage stimulus; DNA binding; sequence-specific DNA binding transcription factor activity; transcription, DNA-templated

Protein: Uncharacterized HTH-type transcriptional regulator YcjW (ycjW, b1320, UniProt P77615)